microRNA: mmu-miR-106b-5p
Species: Mus musculus
Database: miRTarBase
Content: experimentally tested microRNA to target interactions; genes are those of the organism named

Repressed targets with strong evidence (10):
- Bcl2l11 (BCL2 like 11): Immunofluorescence, Immunohistochemistry, In situ hybridization, Luciferase reporter assay, Western blot (site UGUGCCAGUCUCCCCGACUG-GAGCACUUUA, GUGCACAGCCUGGUGGAGGAGCACUUUC); PMID 21546576
- Cybb (cytochrome b-245, beta polypeptide): ELISA, Immunohistochemistry, Luciferase reporter assay, qRT-PCR, Western blot; PMID 28235791
- Egr2 (early growth response 2): Luciferase reporter assay, Western blot, qRT-PCR (site UAGACGUGACAGUCGUGAAAU, GCACUUUA); PMID 25864617
- Fgfr1op2 (FGFR1 oncogene partner 2): Luciferase reporter assay, qRT-PCR, Microarray (site uAAAGUGCUGACAGAUGCAGau); HITS-CLIP, Luciferase reporter assay, qRT-PCR, Microarray (site CACUUUAAAAAAAAAAA); PMID 24436321, 23142080
- Klf9 (Kruppel-like transcription factor 9): Luciferase reporter assay, qRT-PCR, Microarray; PMID 24436321
- Mapk14 (mitogen-activated protein kinase 14): immunoblot, immunocytochemistry, Luciferase reporter assay, qRT-PCR, Reporter assay;Western blot;qRT-PCR;Other (site UUCUGAAUUUUGAGCACUUUG); PMID 19559694
- Rgma (repulsive guidance molecule family member A): Luciferase reporter assay, Western blotting, Northern blotting (site AAAAGAGUUGAAGCACUUUA); PMID 34476536
- Smad5 (SMAD family member 5): Luciferase reporter assay, qRT-PCR, Western blot (site UUAAUCUUUUAUUUUGCACUUUU, UUAAUCUUUUAUUUUCGUGAAAU); PMID 27426726
- Stat3 (signal transducer and activator of transcription 3): immunoblot, immunocytochemistry, Luciferase reporter assay, qRT-PCR, Reporter assay;Western blot;qRT-PCR;Other (site UAUCUUUGGGCAAUCUGGGCACUUU); immunoblot, immunocytochemistry, Luciferase reporter assay, qRT-PCR, Reporter assay;Western blot;qRT-PCR;Other, Western blot; PMID 19559694, 24598351
- Ulk1 (unc-51 like kinase 1): Luciferase reporter assay, qRT-PCR, Western blot; PMID 22781751

Weak evidence from HITS-CLIP, PMID 21258322 (3):
Ubxn2a, Il10rb, Fam227a

Weak evidence from HITS-CLIP, PMID 23142080 (8):
- Ago4 (argonaute RISC catalytic subunit 4)
- Cd28 (CD28 antigen)
- Larp1 (La ribonucleoprotein 1, translational regulator)
- Mctp2 (multiple C2 domains, transmembrane 2)
- Mef2c (myocyte enhancer factor 2C)
- Morf4l1 (mortality factor 4 like 1)
- Ptp4a2 (protein tyrosine phosphatase 4a2)
- Timp2 (tissue inhibitor of metalloproteinase 2)

Weak evidence from HITS-CLIP, PMID 23597149 (2):
- Pcdh10 (protocadherin 10)
- Ppp1r3b (protein phosphatase 1, regulatory subunit 3B)

Weak evidence from HITS-CLIP, PMID 25083871 (7):
- Id1 (inhibitor of DNA binding 1, HLH protein)
- Kdm2a (lysine (K)-specific demethylase 2A)
- Nedd4l (neural precursor cell expressed, developmentally down-regulated gene 4-like)
- Neurl1b (neuralized E3 ubiquitin protein ligase 1B)
- Pdp2 (pyruvate dehydrogenase phosphatase catalytic subunit 2)
- St8sia3 (ST8 alpha-N-acetyl-neuraminide alpha-2,8-sialyltransferase 3)
- Zbtb41 (zinc finger and BTB domain containing 41)
